Relations of Homo sapiens CD44-AS1 in Comparative Toxicogenomics Database, through Pathway Commons

CD44-AS1 is affected by S-(1,2-dichlorovinyl)-L-cysteine [PMID 35811015]; lipopolysaccharide [PMID 35811015]; sodium arsenite [PMID 34032870].